Organism: Neoarthrinium moseri CBS 164.80

Genes, in cluster order
- mosB (JN550_010186; XP_049167926.1; 247 aa, +): terpene cyclase MosB
- mosC (JN550_010187; XP_049167927.1; 341 aa, -): UbiA-like prenyltransferase MosC
- mosD (JN550_010188; XP_049167928.1; 440 aa, +): FAD-dependent monooxygenase MosD
- mosE (JN550_010189; XP_049167929.1; 217 aa, -): acetyltransferase MosE
- mosF (JN550_010190; XP_049167930.1; 352 aa, +): hypothetical protein MosF

References: PMID 38773118

The cluster makes moserinol (FunBGCs FBGC00726).